UEVLD (Homo sapiens): relations recorded in Comparative Toxicogenomics Database
Gene-to-gene relations here were derived automatically, often by joining two papers through a shared chemical. They need not mean that one gene acts on the other.

UEVLD is affected by Aflatoxin B2 alpha [PMID 30157460]; CGP 52608 [PMID 28238834]; Lactic Acid [PMID 30851411]; aflatoxin B1 [PMID 30157460]; aristolochic acid A [PMID 33212167]; benzo[a]pyrene [PMID 27901495]; benzo[a]pyrene diol epoxide I [PMID 20018196]; dicrotophos [PMID 28302478]; ivermectin [PMID 32959892]; nickel atom [PMID 23195993]; paracetamol [PMID 21420995, 33387578]; pyrimidifen [PMID 33512557]; torcetrapib [PMID 23228038].
UEVLD is in a complex with RORA.